Organism: Streptococcus pyogenes serotype M1

Sub-pathway: GMP from XMP (L-Gln route)
Step 1 of 1: GMP synthase [glutamine-hydrolyzing], gene guaA (SPy_1204), UniProt P64299, EC 6.3.5.2
  XMP + L-glutamine + ATP + H2O = GMP + L-glutamate + AMP + diphosphate + 2 H(+) [RHEA:11680]
  Function: Catalyzes the synthesis of GMP from XMP.
  Evidence for the pathway: by sequence model

Pathway: GMP biosynthesis (purine metabolism) in Streptococcus pyogenes serotype M1.
